Caption: The activated DNA-PKcs/p53 pathway enhanced Drp1 transcription and migration to the mitochondria, inducing mitochondrial fission. Meanwhile, p53 also increased the expression of CK2, impairing FUNDC1-required mitophagy via the phosphorylation of FUNDC1 at Ser13. The excessive fission and badly structured mitophagy were associated with mitochondrial dysfunction, leading to hepatic apoptosis and the progression of ARLD.
Paper: DNA-PKcs promotes alcohol-related liver disease by activating Drp1-related mitochondrial fission and repressing FUNDC1-required mitophagy. Hao Zhou, et al. Signal Transduct Target Ther. 2019;4:56. PMC6895206, F8
Pathway figure: DNA-PKcs promotes alcohol-related liver disease by activating Drp1-related mitochondrial fission and repressing FUNDC1-required mitophagy
